Relations of Homo sapiens CKMT1B in PhosphoSitePlus, through Pathway Commons

CKMT1B has its phosphorylation controlled by ABL1 [PMID 18083107, 19534553, 21253578, 23882028, 24719451, 24927040 and 2 more].